Organism: Homo sapiens

Complexes listed under this subunit:
- BANF1 x4, [this subunit] x2 [PDB; PDB:7z21]
- ZMPSTE24 x4, [this subunit] x4 [PDB; PDB:2ypt]
- BANF1 x4, [this subunit] x2, EMD x2 [PDB; PDB:6rpr, PDB:6ghd]
- NF-YA-LaminA complex: [this subunit], NFYA [CORUM; PMID 27793050]
- HT_DM_Cluster289: [this subunit], LMNB1, LMNB2, MKRN3, MKRN2, MKRN1 [Compleat; PMID 22036573]
- [this subunit] x2 [PDB; PDB:7yvd, PDB:7crg, PDB:7d9n, PDB:6jlb, PDB:7x5d, PDB:8i33, PDB:3gef, PDB:6snz]

Subunit: LMNA